hsa-miR-199b-5p
Homo sapiens, miRTarBase

Content: experimentally tested microRNA to target interactions; genes are those of the organism named

Repressed targets with strong evidence (18):
- ITGA3 (integrin subunit alpha 3): Luciferase reporter assay, qRT-PCR, Western blot; PMID 28324890
- GRB10 (growth factor receptor bound protein 10): ChIP-seq, Flow, qRT-PCR, Western blot (site GACUGGAGGAAGUGAACACUGGA); PMID 24608802
- SETD2 (SET domain containing 2, histone lysine methyltransferase): Luciferase reporter assay, qRT-PCR, Western blot (site UUUUGGACACUGGUGG); PMID 23594994
- PODXL (podocalyxin like): Immunohistochemistry, Luciferase reporter assay, Northern blot, qRT-PCR, Western blot (site ACAGGGGUCUGAAGUACACUGGA); PMID 22374871
- ZEB1 (zinc finger E-box binding homeobox 1): Luciferase reporter assay, qRT-PCR (site GCAGAGAAACTGAAACACTGGG); PMID 31705138
- TAF9B (TATA-box binding protein associated factor 9b): ChIP-seq, Flow, qRT-PCR, Western blot (site UUUUGAUAAGUAAUUACACUGGA); PMID 24608802
- KIT (KIT proto-oncogene, receptor tyrosine kinase): ChIP-seq, Flow, qRT-PCR, Western blot (site GGAAGUAACCAUUUGCACUGGAG); PMID 24608802
- NLK (nemo like kinase): ChIP-seq, Flow, qRT-PCR, Western blot (site UGUAAUGUAGCUUUCCACUGGAG); PMID 24608802
- ERBB2 (erb-b2 receptor tyrosine kinase 2): Luciferase reporter assay, qRT-PCR, Western blot; PMID 23296799
- SET (SET nuclear proto-oncogene): qRT-PCR, Western blot, Luciferase reporter assay (site AUUUUCUUUUUGUUUCACUGGAA); PMID 19900756
- SIRT1 (sirtuin 1): Luciferase reporter assay; PMID 27145368
- LAMC2 (laminin subunit gamma 2): Luciferase reporter assay (site cagatagcactggg); PMID 15131085
- HIF1A (hypoxia inducible factor 1 subunit alpha): Luciferase reporter assay (site CAUUUCCUUUUUUUGGACACUGGU); PMID 21557766
- JAG1 (jagged canonical Notch ligand 1): In situ hybridization, Luciferase reporter assay, Next Generation Sequencing (NGS), qRT-PCR, Western blot (site CCAGUGUU, ACACUGG); Luciferase reporter assay, qRT-PCR, Western blot (site UUGACAAGCUGGCUUACACUGGC, UUGACAAGCUGGCUUUGUGACCC); PMID 24659709, 27957826
- SNAI1 (snail family transcriptional repressor 1): Luciferase reporter assay, qRT-PCR (site TACATTTTTAAAGGTACACTGGT); PMID 31705138
- HES1 (hes family bHLH transcription factor 1): Flow, Immunohistochemistry, In situ hybridization, Luciferase reporter assay, qRT-PCR, Western blot; Luciferase reporter assay; PMID 19308264, 23354452
- DDR1 (discoidin domain receptor tyrosine kinase 1): Immunohistochemistry, Luciferase reporter assay, Northern blot, qRT-PCR, Western blot (site ACAGGGGUCUGAAGUACACUGGA); PMID 22374871
- CCNL1 (cyclin L1): ChIP-seq, Flow, qRT-PCR, Western blot (site GUGAAUACUUUCUUAACACUGGU); qRT-PCR, Western blot (site ACACUGG); PMID 24608802, 26043836

Weak evidence from HITS-CLIP, PMID 19536157 (7):
- CHCHD4 (coiled-coil-helix-coiled-coil-helix domain containing 4)
- CENPO (centromere protein O)
- TBC1D21 (TBC1 domain family member 21)
- LIF (LIF interleukin 6 family cytokine)
- LAX1 (lymphocyte transmembrane adaptor 1)
- PANK3 (pantothenate kinase 3)
- SNAP25 (synaptosome associated protein 25)

Weak evidence from HITS-CLIP, PMID 23313552 (6):
SLC26A2, ABCC1, VPS53, TFDP2, PTCD2, CDK9

Weak evidence from HITS-CLIP, PMID 23824327 (10):
A2ML1 AGTRAP CHRFAM7A CRIPT GATA6 NDUFS2 OXSR1 PLPP4 POLA2 RNF115

Weak evidence from HITS-CLIP, PMID 27418678 (2):
- DDHD1 (DDHD domain containing 1)
- XRRA1 (X-ray radiation resistance associated 1)

Weak evidence from PAR-CLIP, PMID 20371350 (15):
TRIM10 VAV3 ZFP1 ZNF195 ZNF215 ZNF286B ZNF415 ZNF468 ZNF525 ZNF544 ZNF584 ZNF611 ZNF625 ZNF844 ZNF846

Weak evidence from PAR-CLIP, PMID 21572407 (3):
DDX3X, SERPINH1, TMOD2

Weak evidence from PAR-CLIP, PMID 22012620 (10):
AKAP17A TNFRSF13C RIC8A PSAPL1 PLGRKT CSGALNACT1 SLC8A1 C3orf36 SNRNP48 COL19A1

Weak evidence from PAR-CLIP, PMID 22100165 (2):
PSG11, PSG3

Weak evidence from PAR-CLIP, PMID 22291592 (1):
SLC16A10

Weak evidence from PAR-CLIP, PMID 23446348 (15):
- DDX19B (DEAD-box helicase 19B)
- DYNAP (dynactin associated protein)
- EXTL3 (exostosin like glycosyltransferase 3)
- NAA15 (N-alpha-acetyltransferase 15, NatA auxiliary subunit)
- PAX8 (paired box 8)
- POLR2F (RNA polymerase II, I and III subunit F)
- RCC1 (regulator of chromosome condensation 1)
- RNF11 (ring finger protein 11)
- TUBG1 (tubulin gamma 1)
- ZNF117 (zinc finger protein 117)
- ZNF394 (zinc finger protein 394)
- ZNF440 (zinc finger protein 440)
- ZNF669 (zinc finger protein 669)
- ZNF772 (zinc finger protein 772)
- ZNF791 (zinc finger protein 791)

Weak evidence from PAR-CLIP, PMID 23592263 (14):
C1orf226, CEP120, COX15, E2F3, MAP3K9, PDE11A, PIN1, PLEKHG2, PLXND1, RER1, SESN2, SLC38A2, SNTB1, TSC22D1

Weak evidence from PAR-CLIP, PMID 26701625 (8):
CSNK2A1, DDI2, GM2A, JUNB, NAB2, RUSF1, VASP, ZBTB37

Weak evidence from PAR-CLIP, PMID 27292025 (2):
QSOX1, ZDHHC9
